Curated chemical-gene interactions, Comparative Toxicogenomics Database
Organism: Rattus norvegicus

Interactions in context:
- the compound inhibits the reaction [Phorbol 12,13-Dibutyrate results in increased phosphorylation of MYL9 protein] (PMID 18986333)
- the compound inhibits the reaction [Phorbol 12,13-Dibutyrate results in increased phosphorylation of PPP1R14A protein] (PMID 18986333)

Compound: 2-methyl-1-((4-methyl-5-isoquinolinyl)sulfonyl)homopiperazine (MeSH C459092)
